Organism: Mus musculus (Mouse)

Member: Deoxyhypusine synthase, gene Dhps, UniProt Q3TXU5, EC 2.5.1.46
  [eIF5A protein]-L-lysine + spermidine = [eIF5A protein]-deoxyhypusine + propane-1,3-diamine [RHEA:33299]
  Cofactors: NAD(+)
Member: Deoxyhypusine hydroxylase, gene Dohh, UniProt Q99LN9, EC 1.14.99.29
  [eIF5A protein]-deoxyhypusine + AH2 + O2 = [eIF5A protein]-hypusine + A + H2O [RHEA:14101] PMID:24832488
  Cofactors: Fe(2+)
  Function: Catalyzes the hydroxylation of the N(6)-(4-aminobutyl)-L-lysine intermediate produced by deoxyhypusine synthase/DHPS on a critical lysine of the eukaryotic translation initiation factor 5A/eIF-5A. This is the second step of the post-translational modification of that lysine into an unusual amino acid residue named hypusine. Hypusination is unique to mature eIF-5A factor and is essential for its function.
  Evidence for the pathway: experimental (PMID:24832488)

Pathway: eIF5A hypusination (protein modification) in Mus musculus (Mouse).
